B3gnt2, UDP-GlcNAc:betaGal beta-1,3-N-acetylglucosaminyltransferase 2 (Mus musculus)
============================================================

Lipid-related gene in the LIPID MAPS Proteome Database (LMP004186). Gene ID 53625. UniProt Q3TVJ9.

Synonyms: AA408337; AA409404; AW260308; B3Galt6; B3gnt1; BGnT-1; BGnT-2; BGnT1; BGnT2; Beta3gnt
Map Location: 11 A3.2 11 14.22 cM
GO function: galactosyltransferase activity (IEA)
GO process: axon guidance (IMP); protein glycosylation (IMP); sensory perception of smell (IMP)
GO component: extracellular vesicular exosome (IEA); Golgi apparatus (IEA); integral component of membrane (IEA)
Domains: Glycosyl transferase, family 31